Automatic matches of the figure's words to Homo sapiens gene names (unchecked): CA1, ACE, CA3, NTS

Caption: The neuroendocrine (a), limbic (b), and brainstem (c) inter-related, stress-activated corticotropin releasing hormone (CRH) loops. (a) Stress-conveying signals rapidly activate immediate early genes in CRH-expressing neurons of the central nucleus of the amygdala (ACe). Rapid CRH release in the ACe is is thought to activate CRH expressing neurons in the hypothalamic paraventricular nucleus (PVN) to secrete CRH into the hypothalamo-pituitary portal system, inducing ACTH and glucocorticoid secretion from the pituitary and adrenal, respectively. In response to stress, CRH expression is also activated rapidly in these neurons. Glucocorticoids exert a negative feedback on PVN (directly and via hippocampus), yet activate CRH gene expression in the amygdala, potentially promoting further CRH release in this region. (b) Stressors involving ‘psychological’ or multi-modal elements activate the limbic circuit. This consists of ACe, which conveys information both to the hypothalamus and to the hippocampal formation via pathways that likely do not utilize CRH as a neurotransmitter. Within the hippocampus, CRH-expressing GABAergic interneurons (in purple) in the principal cell layers of the hippocampal CA1, CA3 and the dentate gyrus (DG) are positioned to control information flow in the major, tri-synaptic hippocampal pathway. (c) Sensory information regarding physical, somatic and visceral elements of stress is conveyed from sensory organs via a neuroanatomically defined brainstem pathway. Within this general circuit, a chemically defined loop, utilizing CRH (or a similar ligand) as a neurotransmitter which activates the CRF2 receptor may be considered. This afferent pathway contributes to the integration of stress signals, resulting in behavioral and neuroendocrine responses. For panels (a) and (b), red and blue arrows denote established or putative potentiating and inhibitory actions, respectively. Thick arrows do not imply monosynaptic connections. For panel (c), blue frames indicate CRF2 mRNA expression. Red shading over a region indicates the presence of CRH-expressing neurons. Red arrows denote established CRH-containing pathways. CEA = ACe-bed nucleus of the stria terminalis continuum; NTS = nucleus of the solitary tract; PBN = parabrachial nucleus; SCN = suprachiasmatic hypothalamic nucleus; PVT = thalamic paraventricular nucleus; VMH = ventromedial hypothalamic nucleus; MEA and BMA = medial and basomedial amygdalaoid nucleus, respectively. Panels (a) and (b) reprinted from Baram and Hatalski with permission from Elsevier Science. Panel (c) reproduced from Eghbal-Ahmadi et al. Copyright 1999 by the Society for Neuroscience.
Paper: Neurobiology of the stress response early in life: evolution of a concept and the role of corticotropin releasing hormone. KL Brunson, et al. Mol Psychiatry. ;6(6):647-656. PMC3100722, F1
Pathway figure: The neuroendocrine (a), limbic (b), and brainstem (c) inter-related, stress-activated corticotropin releasing hormone (CRH) loops
